alisol B monoacetate
Homo sapiens, Comparative Toxicogenomics Database, MeSH C401295

Alisol B monoacetate results in increased expression of mRNA:
- BAX, MYC (PMID 11426834)

Alisol B monoacetate results in increased expression of protein:
- BAX, MYC (PMID 11426834)

Effects on cell and tissue processes:
- alisol B monoacetate results in increased mitochondrial depolarization, in Lymphocytes, Cell Line (PMID 11426834)
- alisol B monoacetate results in increased positive regulation of apoptotic process, in Lymphocytes, Cell Line (PMID 11426834)
